One subsystem of Published model iMA945, a genome-scale metabolic model of an organism that the file does not name: 14 reactions.
The model file names no subsystems; reactions are grouped by the subsystem or pathway that their identifiers have in BiGG, VMH, KEGG or MetaCyc, so a group may be only a fragment of its pathway.

1. murein L,D-carboxypeptidase (murein5px3p) (periplasm), EC 3.4.17.13
   h2o + murein5px3p → alaala + murein3px3p  (periplasm)

2. murein polymerizing transglycosylase
   2 uaagmda [cytoplasm] → 2 h [cytoplasm] + murein5p5p [periplasm] + 2 udcpdp [cytoplasm]

3. murein crosslinking transpeptidase 1A:(A2pm->D-ala) (periplasm)
   murein5p5p → ala-D + murein5px4p  (periplasm)

4. murein D,D-carboxypeptidase (murein5px4p) (periplasm), EC 3.4.16.4
   h2o + murein5px4p → ala-D + murein4px4p  (periplasm)

5. murein L,D-carboxypeptidase (murein5px4p) (periplasm), EC 3.4.17.13
   h2o + murein5px4p → alaala + murein3px4p  (periplasm)

6. murein D,D-carboxypeptidase (murein5p5p) (periplasm), EC 3.4.16.4
   h2o + murein5p5p → ala-D + murein5p4p  (periplasm)

7. murein D,D-carboxypeptidase (murein5p4p) (periplasm), EC 3.4.16.4
   h2o + murein5p4p → ala-D + murein4p4p  (periplasm)

8. murein L,D-carboxypeptidase (murein4p4p) (periplasm), EC 3.4.17.13
   h2o + murein4p4p → ala-D + murein4p3p  (periplasm)

9. murein L,D-carboxypeptidase (murein4p3p) (periplasm), EC 3.4.17.13
   h2o + murein4p3p → ala-D + murein3p3p  (periplasm)

10. murein L,D-carboxypeptidase (murein5p5p) (periplasm), EC 3.4.17.13
   h2o + murein5p5p → alaala + murein5p3p  (periplasm)

11. murein D,D-carboxypeptidase (murein5p3p) (periplasm), EC 3.4.16.4
   h2o + murein5p3p → ala-D + murein4p3p  (periplasm)

12. murein polymerizing transglycosylase 2 (three linked units)
   murein5p5p [periplasm] + uaagmda [cytoplasm] → h [cytoplasm] + murein5p5p5p [periplasm] + udcpdp [cytoplasm]

13. murein crosslinking transpeptidase 1A:(A2pm->D-ala) (periplasm)
   murein5p5p5p → 2 ala-D + murein5px4px4p  (periplasm)

14. murein D,D-carboxypeptidase (murein5px4px4p) (periplasm), EC 3.4.16.4
   h2o + murein5px4px4p → ala-D + murein4px4px4p  (periplasm)

Subsystem: Murein Biosynthesis